3,3-dimethylbutan-1-ol
Mus musculus, Comparative Toxicogenomics Database, MeSH C007469

Effects on cell and tissue processes:
- [Indomethacin binds to 3,3-dimethylbutan-1-ol] inhibits the reaction [Mustard Gas results in increased leukocyte chemotaxis involved in inflammatory response], in Dermis, Leukocytes (PMID 29127031)
- [Indomethacin binds to 3,3-dimethylbutan-1-ol] inhibits the reaction [Mustard Gas results in increased positive regulation of mast cell degranulation], in Dermis, Mast Cells (PMID 29127031)
- [Indomethacin binds to 3,3-dimethylbutan-1-ol] which results in increased tissue regeneration, in Skin (PMID 29127031)
